Carmustine
Xenopus laevis, Comparative Toxicogenomics Database, MeSH D002330

Carmustine affects the activity of protein mutant form:
- CFTR (PMID 17849169)

Interactions in context:
- Carmustine promotes the reaction [Dithiothreitol affects the activity of CFTR protein mutant form] (PMID 17849169)
- Carmustine promotes the reaction [Mercaptoethanol affects the activity of CFTR protein mutant form] (PMID 17849169)
